A KEGG reference pathway (all organisms)

Interactions and regulation:
DRD2/CNR1 activates GNAI/GNAO.
Calcium cation binds CALM.
CALM activates ADCY1 group (ADCY1, ADCY2, ADCY3, ADCY4, ADCY5, ADCY6, ADCY7, ADCY8, ADCY9).
ADCY1 group activates 3',5'-Cyclic AMP.
3',5'-Cyclic AMP activates RAPGEF3/RAPGEF4.
RAPGEF3/RAPGEF4 activates RAP1A/RAP1B.
MRAS inhibits RAPGEF5.
RAPGEF5 activates RAP1A/RAP1B.
GDP binds RAP1A/RAP1B.
DOCK4 activates RAP1A/RAP1B.
RAP1GAP activates RAP1A/RAP1B.
RAP1A/RAP1B activates APBB1IP, ARAP3, the complex of SRC + FARP2, the complex of VAV + TIAM1, AF6, KRIT1, RGS14, RASSF5, PKD, BRAF, MAP2K3/MAP2K6, PIK3CA_B_D/PIK3R1_2_3 and PLCE.
RAP1A/RAP1B inhibits ID1 and RALGDS.
RALGDS activates RALA/RALB and RAC1/RAC2/RAC3.
ID1 inhibits THBS1.
ARAP3 activates RHOA.
RHOA activates ACTB_G1.
APBB1IP activates TLN, PFN and VASP/ENAH/EVL.
TLN activates ITGA2B/ITGB3.
VASP/ENAH/EVL activates ACTB_G1.
PFN activates ACTB_G1.
The complex of SRC + FARP2 activates CDC42.
CDC42 activates ACTB_G1 and the complex of PRKCZ/PRKCI + PARD6 + PARD3.
RASSF5 activates ITGAL group (ITGAL, ITGAM, ITGB2, ITGB1).
RGS14 activates ITGAL group.
KRIT1 activates CTNNB1.
CTNNB1 activates CDH1.
AF6 activates CTNND1.
AF6 inhibits SIPA1.
SIPA1 activates RAP1A/RAP1B.
CTNND1 activates CDH1.
The complex of VAV + TIAM1 activates RAC1/RAC2/RAC3.
RAC1/RAC2/RAC3 activates the complex of PRKCZ/PRKCI + PARD6 + PARD3.
PIK3CA_B_D/PIK3R1_2_3 activates AKT.
MAP2K3/MAP2K6 activates P38.
BRAF activates MAP2K1/MAP2K2.
MAP2K1/MAP2K2 activates ERK by phosphorylation.
PKD activates ITGAL group.
F2R group (F2R, F2RL3, P2RY1, FPR1, LPAR1, LPAR2, LPAR3, LPAR4, LPAR5, ADORA2A, ADORA2B) activates GNAS and GNAQ.
GNAQ activates PLCB.
PLCB activates Diacylglycerol and Calcium cation.
Calcium cation activates RASGRP2.
RASGRP2 activates RAP1A/RAP1B.
Diacylglycerol activates RASGRP3.
RASGRP3 activates RAP1A/RAP1B.
GNAS activates ADCY1 group.
SIPA1L1 activates RAP1A/RAP1B.
SIPA1L2 activates RAP1A/RAP1B.
EGF group (EGF, FGF1, FGF2, FGF, FGF19, FGF21, FGF23, NGFA, NGFB, INS, IGF1, PDGFA, PDGFB, PDGFC_D, CSF1, KITLG, VEGFA, VEGFB, PGF, VEGFC_D, HGF, ANGPT1, ANGPT2, ANGPT4, EFNA) activates EGFR group (EGFR, FGFR1, FGFR2, FGFR3, FGFR4, NGFR, INSR, IGF1R, PDGFRA, PDGFRB, CSF1R, KIT, FLT1, FLT4, KDR, MET, TEK, EPHA2).
EGFR group activates PLCB and CRK.
CRK activates RAPGEF1.
RAPGEF1 activates RAP1A/RAP1B.
CDH1 activates RAPGEF1.
BCAR1 activates CRK.
TRAV/TRBV activates LAT.
LAT activates the complex of LCP2 + FYB + SKAP1.
CTNNB1 activates AIP3/AIP1/MAGI3.
AIP3/AIP1/MAGI3 activates RAPGEF2/RAPGEF6.
RAPGEF2/RAPGEF6 activates RAP1A/RAP1B.
PLCG1 activates Diacylglycerol and Calcium cation.
Diacylglycerol activates PRKCA/PRKCB/PRKCG.
PRKCA/PRKCB/PRKCG activates PKD.
PKD activates RAP1A/RAP1B.
The complex of LCP2 + SKAP1 activates RAP1A/RAP1B.
GTP binds RAP1A/RAP1B.
HRAS group (HRAS, KRAS, NRAS, RRAS) activates BRAF, RAF1 and PLCE.
HRAS group binds GTP.
RAF1 activates MAP2K1/MAP2K2.

Orthologs on the map:
phosphatidylinositol-4,5-bisphosphate 3-kinase catalytic subunit alpha/beta/delta (PIK3CA_B_D, K00922) [EC 2.7.1.153]: human PIK3CA, PIK3CB, PIK3CD, PIK3CG
phosphatidylinositol phospholipase C, gamma-1 (PLCG1, K01116) [EC 3.1.4.11]: human PLCG1
catenin beta 1 (CTNNB1, K02105): human CTNNB1
calmodulin (CALM, K02183): human CALML6, CALML5, CALM1, CALM2, CALM3, CALML3, CALML4; budding yeast CMD1
nerve growth factor, beta (NGFB, K02582): human NGF
tumor necrosis factor receptor superfamily member 16 (NGFR, TNFRSF16, K02583): human NGFR
phosphoinositide-3-kinase regulatory subunit alpha/beta/delta (PIK3R1_2_3, K02649): human P3R3URF-PIK3R3, PIK3R5, PIK3R1, PIK3R2, PIK3R3
classical protein kinase C alpha type (PRKCA, K02677) [EC 2.7.11.13]: human PRKCA, PRKCB, PRKCG; budding yeast PKC1
GTPase HRas (HRAS, K02833): human HRAS
coagulation factor II (thrombin) receptor (F2R, PAR1, K03914): human F2R
dopamine receptor D2 (DRD2, K04145): human DRD2
formyl peptide receptor 1 (FPR1, K04172): human FPR1
coagulation factor II (thrombin) receptor-like 3 (F2RL3, PAR4, K04236): human F2RL3
partitioning defective protein 3 (PARD3, K04237): human PARD3
adenosine receptor A2a (ADORA2A, ADOR, K04266): human ADORA2A
adenosine receptor A2b (ADORA2B, K04267): human ADORA2B
P2Y purinoceptor 1 (P2RY1, K04270): human P2RY1
lysophosphatidic acid receptor 4 (LPAR4, GPR23, K04275): human LPAR4
cannabinoid receptor 1 (CNR1, K04277): human CNR1
lysophosphatidic acid receptor 1 (LPAR1, EDG2, K04289): human LPAR1
lysophosphatidic acid receptor 2 (LPAR2, EDG4, K04291): human LPAR2
lysophosphatidic acid receptor 3 (LPAR3, EDG7, K04294): human LPAR3
Rap guanine nucleotide exchange factor 4 (RAPGEF4, EPAC2, K04351): human RAPGEF4
Ras-related protein Rap-1A (RAP1A, K04353): human RAP1A
epidermal growth factor (EGF, K04357): human EGF
fibroblast growth factor (FGF, K04358): human FGF1, FGF2, FGF3, FGF4, FGF5, FGF6, FGF7, FGF8, FGF9, FGF10, FGF11, FGF12, FGF13, FGF14, FGF20, FGF21, FGF22, FGF23, FGF18, FGF17, FGF16, FGF19
platelet-derived growth factor subunit A (PDGFA, K04359): human PDGFA, PDGFB
epidermal growth factor receptor (EGFR, ERBB1, K04361) [EC 2.7.10.1]: human EGFR
fibroblast growth factor receptor 1 (FGFR1, CD331, K04362) [EC 2.7.10.1]: human FGFR1
platelet-derived growth factor receptor alpha (PDGFRA, CD140A, K04363) [EC 2.7.10.1]: human PDGFRA
B-Raf proto-oncogene serine/threonine-protein kinase (BRAF, K04365) [EC 2.7.11.1]: human BRAF
RAF proto-oncogene serine/threonine-protein kinase (RAF1, K04366) [EC 2.7.11.1]: human RAF1
mitogen-activated protein kinase kinase 1 (MAP2K1, MEK1, K04368) [EC 2.7.12.2]: human MAP2K1
mitogen-activated protein kinase kinase 2 (MAP2K2, MEK2, K04369) [EC 2.7.12.2]: human MAP2K2
mitogen-activated protein kinase 1/3 (ERK, MAPK1_3, K04371) [EC 2.7.11.24]: human MAPK1, MAPK3; budding yeast FUS3, KSS1
Ras-related C3 botulinum toxin substrate 1 (RAC1, K04392): human RAC1
cell division control protein 42 (CDC42, K04393): human CDC42; budding yeast CDC42
mitogen-activated protein kinase kinase 3 (MAP2K3, MKK3, K04432) [EC 2.7.12.2]: human MAP2K3
mitogen-activated protein kinase kinase 6 (MAP2K6, MKK6, K04433) [EC 2.7.12.2]: human MAP2K6
C-crk adapter molecule crk (CRK, CRKII, K04438): human CRK, CRKL
p38 MAP kinase (P38, K04441) [EC 2.7.11.24]: human MAPK14, MAPK11, MAPK13, MAPK12; budding yeast HOG1
RAC serine/threonine-protein kinase (AKT, K04456) [EC 2.7.11.1]: human AKT3, AKT1, AKT2
Ras homolog gene family, member A (RHOA, K04513): human RHOA; budding yeast RHO1
insulin (INS, K04526): human INS
insulin receptor (INSR, CD220, K04527) [EC 2.7.10.1]: human INSR
guanine nucleotide-binding protein G(o) subunit alpha (GNAO, G-ALPHA-O, K04534): human GNAO1
guanine nucleotide-binding protein G(i) subunit alpha (GNAI, K04630): human GNAI1, GNAI2, GNAI3; budding yeast GPA2
guanine nucleotide-binding protein G(s) subunit alpha (GNAS, K04632): human GNAS
guanine nucleotide-binding protein G(q) subunit alpha (GNAQ, K04634): human GNAQ
DNA-binding protein inhibitor ID1 (ID1, K04680): human ID1, ID2, ID3, ID4
insulin-like growth factor 1 receptor (IGF1R, CD221, K05087) [EC 2.7.10.1]: human IGF1R
platelet-derived growth factor receptor beta (PDGFRB, CD140B, K05089) [EC 2.7.10.1]: human PDGFRB
macrophage colony-stimulating factor 1 receptor (CSF1R, FMS, K05090) [EC 2.7.10.1]: human CSF1R
proto-oncogene tyrosine-protein kinase Kit (KIT, SCFR, K05091) [EC 2.7.10.1]: human KIT
fibroblast growth factor receptor 2 (FGFR2, CD332, K05093) [EC 2.7.10.1]: human FGFR2
fibroblast growth factor receptor 3 (FGFR3, CD333, K05094) [EC 2.7.10.1]: human FGFR3
fibroblast growth factor receptor 4 (FGFR4, CD334, K05095) [EC 2.7.10.1]: human FGFR4
FMS-like tyrosine kinase 1 (FLT1, VEGFR1, K05096) [EC 2.7.10.1]: human FLT1
FMS-like tyrosine kinase 4 (FLT4, VEGFR3, K05097) [EC 2.7.10.1]: human FLT4
kinase insert domain protein receptor (KDR, VEGFR2, K05098) [EC 2.7.10.1]: human KDR
proto-oncogene tyrosine-protein kinase Met (MET, HGFR, K05099) [EC 2.7.10.1]: human MET
Eph receptor A2 (EPHA2, ECK, K05103) [EC 2.7.10.1]: human EPHA2
endothelial-specific receptor tyrosine kinase (TEK, TIE2, K05121) [EC 2.7.10.1]: human TEK
glutamate receptor ionotropic, NMDA 1 (GRIN1, K05208): human GRIN1
glutamate receptor ionotropic, NMDA 2A (GRIN2A, K05209): human GRIN2A
glutamate receptor ionotropic, NMDA 2B (GRIN2B, K05210): human GRIN2B
vascular endothelial growth factor A (VEGFA, K05448): human VEGFA
vascular endothelial growth factor C/D (VEGFC_D, K05449): human VEGFD, VEGFC
platelet derived growth factor C/D (PDGFC_D, K05450): human PDGFC, PDGFD
nerve growth factor, alpha (NGFA, K05451)
macrophage colony-stimulating factor 1 (CSF1, MCSF, K05453): human CSF1
insulin-like growth factor 1 (IGF1, K05459): human IGF1
hepatocyte growth factor (HGF, K05460): human HGF
KIT ligand (KITLG, K05461): human KITLG
ephrin-A (EFNA, K05462): human EFNA4-EFNA3, EFNA1, EFNA2, EFNA3, EFNA4, EFNA5
angiopoietin 1 (ANGPT1, K05465): human ANGPT1
angiopoietin 2 (ANGPT2, K05466): human ANGPT2
angiopoietin 4 (ANGPT4, K05467): human ANGPT4
atrophin-1 interacting protein 1 (AIP1, K05629): human MAGI2
atrophin-1 interacting protein 3 (BAI1-associated protein 1) (AIP3, WWP3, K05631): human MAGI1
cadherin 1, type 1, E-cadherin (CDH1, CDHE, K05689): human CDH1
catenin (cadherin-associated protein), delta 1 (CTNND1, K05690): human CTNND1
actin beta/gamma 1 (ACTB_G1, K05692): human ACTB, ACTG1
afadin (AF6, MLLT4, K05702): human AFDN
tyrosine-protein kinase Src (SRC, K05704) [EC 2.7.10.2]: human SRC
integrin alpha L (ITGAL, CD11a, K05718): human ITGAL
integrin beta 1 (ITGB1, CD29, K05719): human ITGB1
breast cancer anti-estrogen resistance 1 (BCAR1, CAS, K05726): human BCAR1
guanine nucleotide exchange factor VAV (VAV, K05730): human VAV3, VAV1, VAV2
T-lymphoma invasion and metastasis-inducing protein 1 (TIAM1, K05731): human TIAM1
enabled (ENAH, MENA, K05746): human ENAH
profilin (PFN, K05759): human PFN3, PFN4, PFN1, PFN2; budding yeast PFY1
phosphatidylinositol phospholipase C, beta (PLCB, K05858) [EC 3.1.4.11]: human PLCB1, PLCB2, PLCB3, PLCB4
phosphatidylinositol phospholipase C, epsilon (PLCE, K05860) [EC 3.1.4.11]: human PLCE1
atypical protein kinase C iota type (PRKCI, K06069) [EC 2.7.11.13]: human PRKCI, PRKCZ
protein kinase D (PKD, K06070) [EC 2.7.11.13]: human PRKD3, PRKD2, PRKD1
FERM, RhoGEF and pleckstrin domain protein 2 (FARP2, FRG, K06082): human FARP2
partitioning defective protein 6 (PARD6, K06093): human PARD6A, PARD6G, PARD6B
membrane-associated guanylate kinase-related (MAGI3, K06112): human MAGI3
talin (TLN, K06271): human TLN1, TLN2
vasodilator-stimulated phosphoprotein (VASP, K06274): human VASP
Rap guanine nucleotide exchange factor 1 (RAPGEF1, GRF2, K06277): human RAPGEF1
integrin alpha M (ITGAM, CD11b, K06461): human ITGAM
integrin beta 2 (ITGB2, CD18, K06464): human ITGB2
integrin alpha 2B (ITGA2B, CD41, K06476): human ITGA2B
integrin beta 3 (ITGB3, CD61, K06493): human ITGB3
lymphocyte cytosolic protein 2 (LCP2, K07361): human LCP2
linker for activation of T cells family member 1 (LAT, K07362): human LAT
GTPase KRas (KRAS, KRAS2, K07827): human KRAS; budding yeast RAS2, RAS1
GTPase NRas (NRAS, K07828): human NRAS
Ras-related protein R-Ras (RRAS, K07829): human RRAS
Ras-related protein M-Ras (MRAS, K07831): human MRAS
Ras-related protein Ral-A (RALA, K07834): human RALA
Ras-related protein Ral-B (RALB, K07835): human RALB
Ras-related protein Rap-1B (RAP1B, K07836): human RAP1B; budding yeast RSR1
Ras-related C3 botulinum toxin substrate 2 (RAC2, K07860): human RAC2
Ras-related C3 botulinum toxin substrate 3 (RAC3, K07861): human RAC3
signal-induced proliferation-associated gene 1 (SIPA1, K08013): human SIPA1
Rap guanine nucleotide exchange factor 3 (RAPGEF3, EPAC1, K08014): human RAPGEF3
Ras association domain-containing protein 5 (RASSF5, RAPL, K08015): human RASSF5
Rap guanine nucleotide exchange factor 2 (RAPGEF2, PDZGEF1, K08018): human RAPGEF2
Rap guanine nucleotide exchange factor 5 (RAPGEF5, K08019): human RAPGEF5
Rap guanine nucleotide exchange factor 6 (RAPGEF6, PDZGEF2, K08020): human RAPGEF6
adenylate cyclase 1 (ADCY1, K08041) [EC 4.6.1.1]: human ADCY1
adenylate cyclase 2 (ADCY2, K08042) [EC 4.6.1.1]: human ADCY2
adenylate cyclase 3 (ADCY3, K08043) [EC 4.6.1.1]: human ADCY3
adenylate cyclase 4 (ADCY4, K08044) [EC 4.6.1.1]: human ADCY4
adenylate cyclase 5 (ADCY5, K08045) [EC 4.6.1.1]: human ADCY5
adenylate cyclase 6 (ADCY6, K08046) [EC 4.6.1.1]: human ADCY6
adenylate cyclase 7 (ADCY7, K08047) [EC 4.6.1.1]: human ADCY7
adenylate cyclase 8 (ADCY8, K08048) [EC 4.6.1.1]: human ADCY8
adenylate cyclase 9 (ADCY9, K08049) [EC 4.6.1.1]: human ADCY9
lysophosphatidic acid receptor 5 (LPAR5, GPR92, K08390): human LPAR5
ral guanine nucleotide dissociation stimulator (RALGDS, K08732): human RALGDS
T cell receptor alpha chain V region (TRAV, K10784)
T-cell receptor beta chain V region (TRBV, K10785)
RAS guanyl-releasing protein 2 (RASGRP2, K12361): human RASGRP2
RAS guanyl-releasing protein 3 (RASGRP3, K12362): human RASGRP3
Arf-GAP with Rho-GAP domain, ANK repeat and PH domain-containing protein 3 (ARAP3, K12490): human ARAP2, ARAP1, ARAP3
thrombospondin 1 (THBS1, K16857): human THBS1
vascular endothelial growth factor B (VEGFB, K16858): human VEGFB
placenta growth factor (PGF, K16859): human PGF
platelet-derived growth factor subunit B (PDGFB, K17386): human PDGFB
dedicator of cytokinesis protein 4 (DOCK4, K17697): human DOCK4
FYN binding protein (FYB, ADAP, K17698): human FYB1
src kinase associated phosphoprotein 1 (SKAP1, SKAP55, K17699): human SKAP1
RAP1 GTPase activating protein 1 (RAP1GAP, RAPGAP, K17700): human RAP1GAP
signal-induced proliferation-associated 1 like protein 1 (SIPA1L1, K17701): human SIPA1L1
signal-induced proliferation-associated 1 like protein 2 (SIPA1L2, SPAL2, K17702): human SIPA1L2
signal-induced proliferation-associated 1 like protein 3 (SIPA1L3, SPAL3, K17703): human SIPA1L3
amyloid beta A4 precursor protein-binding family B member 1-interacting protein (APBB1IP, RIAM, K17704): human APBB1IP
Krev interaction trapped protein 1 (KRIT1, CCM1, K17705): human KRIT1
regulator of G-protein signaling 14 (RGS14, K17706): human RGS14
fibroblast growth factor 1 (FGF1, K18496): human FGF1
fibroblast growth factor 2 (FGF2, K18497): human FGF2
atypical protein kinase C zeta type (PRKCZ, K18952) [EC 2.7.11.13]: human PRKCZ
classical protein kinase C beta type (PRKCB, K19662) [EC 2.7.11.13]: human PRKCB
classical protein kinase C gamma type (PRKCG, K19663) [EC 2.7.11.13]: human PRKCG
fibroblast growth factor 23 (FGF23, K22428): human FGF23
fibroblast growth factor 21 (FGF21, K22429): human FGF21
fibroblast growth factor 19 (FGF19, K22603): human FGF19
Ena/VASP-like protein (EVL, K23487): human EVL

Compounds:
GDP (C00035)
GTP (C00044)
Calcium cation (C00076)
Diacylglycerol (C00165)
3',5'-Cyclic AMP (C00575)

The pathway described above: Rap1 signaling pathway
KEGG reference pathway map04015
Class: Environmental Information Processing > Signal transduction

Rap1 is a small GTPase that controls diverse processes, such as cell adhesion, cell-cell junction formation and cell polarity. Like all G proteins, Rap1 cycles between an inactive GDP-bound and an active GTP-bound conformation. A variety of extracellular signals control this cycle through the regulation of several unique guanine nucleotide exchange factors (GEFs) and GTPase activating proteins (GAPs). Rap1 plays a dominant role in the control of cell-cell and cell-matrix interactions by regulating the function of integrins and other adhesion molecules in various cell types. Rap1 also regulates MAP kinase (MAPK) activity in a manner highly dependent on the context of cell types.

Related pathways:
MAPK signaling pathway (map04010)
Ras signaling pathway (map04014)
Calcium signaling pathway (map04020)
PI3K-Akt signaling pathway (map04151)
Focal adhesion (map04510)
Adherens junction (map04520)
T cell receptor signaling pathway (map04660)
Regulation of actin cytoskeleton (map04810)

Cross-references:
GO: 0007264

References:
Kooistra MR et al. Rap1: a key regulator in cell-cell junction formation. J Cell Sci 120:17-22 (2007) doi:10.1242/jcs.03306
Bos JL et al. Rap1 signalling: adhering to new models. Nat Rev Mol Cell Biol 2:369-77 (2001) doi:10.1038/35073073
Minato N et al. Regulation of immune responses and hematopoiesis by the Rap1 signal. Adv Immunol 93:229-64 (2007) doi:10.1016/S0065-2776(06)93006-5
Bos JL. Linking Rap to cell adhesion. Curr Opin Cell Biol 17:123-8 (2005) doi:10.1016/j.ceb.2005.02.009
Caron E. Cellular functions of the Rap1 GTP-binding protein: a pattern emerges. J Cell Sci 116:435-40 (2003) doi:10.1242/jcs.00238
Zwartkruis FJ and Bos JL. Ras and Rap1: two highly related small GTPases with distinct function. Exp Cell Res 253:157-65 (1999) doi:10.1006/excr.1999.4695
Hattori M and Minato N. Rap1 GTPase: functions, regulation, and malignancy. J Biochem 134:479-84 (2003) doi:10.1093/jb/mvg180
Pannekoek WJ et al. Cell-cell junction formation: the role of Rap1 and Rap1 guanine nucleotide exchange factors. Biochim Biophys Acta 1788:790-6 (2009) doi:10.1016/j.bbamem.2008.12.010
Boettner B and Van Aelst L. Control of cell adhesion dynamics by Rap1 signaling. Curr Opin Cell Biol 21:684-93 (2009) doi:10.1016/j.ceb.2009.06.004
Xia Z and Storm DR. The role of calmodulin as a signal integrator for synaptic plasticity. Nat Rev Neurosci 6:267-76 (2005) doi:10.1038/nrn1647
Mor A et al. Small GTPases and LFA-1 reciprocally modulate adhesion and signaling. Immunol Rev 218:114-25 (2007) doi:10.1111/j.1600-065X.2007.00538.x
Burbach BJ et al. T-cell receptor signaling to integrins. Immunol Rev 218:65-81 (2007) doi:10.1111/j.1600-065X.2007.00527.x
Stork PJ. Does Rap1 deserve a bad Rap? Trends Biochem Sci 28:267-75 (2003) doi:10.1016/S0968-0004(03)00087-2
Banihashemi B and Albert PR. Dopamine-D2S receptor inhibition of calcium influx, adenylyl cyclase, and mitogen-activated protein kinase in pituitary cells: distinct Galpha and Gbetagamma requirements. Mol Endocrinol 16:2393-404 (2002) doi:10.1210/me.2001-0220
Banno A and Ginsberg MH. Integrin activation. Biochem Soc Trans 36:229-34 (2008) doi:10.1042/BST0360229
Doebele RC et al. A novel interplay between Epac/Rap1 and mitogen-activated protein kinase kinase 5/extracellular signal-regulated kinase 5 (MEK5/ERK5) regulates thrombospondin to control angiogenesis. Blood 114:4592-600 (2009) doi:10.1182/blood-2009-04-217042
Breckler M et al. Rap-linked cAMP signaling Epac proteins: compartmentation, functioning and disease implications. Cell Signal 23:1257-66 (2011) doi:10.1016/j.cellsig.2011.03.007
PubMed ids linked to this entry: 10579920, 11331911, 12351703, 12508104, 12765839, 14607972, 15780587, 15803158, 17182900, 17383543, 17624944, 17624948, 18363565, 19159611, 19615876, 19710505, 21402149
